Curated chemical-gene interactions, Comparative Toxicogenomics Database
Organism: Mus musculus

Interactions in context:
- [the compound binds to and results in decreased activity of OPRM1 protein] which results in decreased susceptibility to Phenytoin (PMID 7870991)

Effects on cell and tissue processes:
- [the compound co-treated with norbinaltorphimine] inhibits the reaction [methyl 2-(3-ethyl-9-fluoro-7a-hydroxy-8-methoxy-1,2,3,4,6,7,7a,12,12a,12b-decahydroindolo(2,3-a)quinolizin-2-yl)-3-methoxyacrylate affects smooth muscle contraction], in Vas Deferens (PMID 24345467)
- naltrindole promotes the reaction [[the compound co-treated with norbinaltorphimine] inhibits the reaction [methyl 2-(3-ethyl-9-fluoro-7a-hydroxy-8-methoxy-1,2,3,4,6,7,7a,12,12a,12b-decahydroindolo(2,3-a)quinolizin-2-yl)-3-methoxyacrylate affects smooth muscle contraction]], in Vas Deferens (PMID 24345467)

Compound: cyprodime (MeSH C058450)
